One subsystem of Published model iRS1563, a genome-scale metabolic model of Zea mays: 11 reactions and 21 genes.
The model file names no subsystems; reactions are grouped by the subsystem or pathway that their identifiers have in BiGG, VMH, KEGG or MetaCyc, so a group may be only a fragment of its pathway.

1. NADP+ 2'-phosphohydrolase
   H2O + NADP+ => NAD+ + Orthophosphate  (cytoplasm)
   Genes: GRMZM2G454425

2. ATP:nicotinamide-nucleotide adenylyltransferase
   NAD+ + Diphosphate => ATP + Nicotinamide D-ribonucleotide  (cytoplasm)
   Genes: LOC103630720 [GRMZM2G085483] or LOC100272694 [GRMZM2G038922]

3. Nicotinamide-D-ribonucleotide amidohydrolase
   H2O + Nicotinamide D-ribonucleotide => NH3 + Nicotinate D-ribonucleotide  (cytoplasm)
   Genes: LOC103639249 [GRMZM2G415117] and LOC103632470 [GRMZM2G119150] and LOC100283445 [GRMZM2G010328]

4. Nicotinate D-ribonucleotide:diphosphate phosphoribosyltransferase
   Diphosphate + Nicotinate D-ribonucleotide <=> H+ + 5-Phospho-alpha-D-ribose 1-diphosphate + Nicotinate  (cytoplasm)

5. Nicotinate-nucleotide:pyrophosphate phosphoribosyltransferase (carboxylating)
   6 H+ + 5 5-Phospho-alpha-D-ribose 1-diphosphate + 3 Pyridine-2,3-dicarboxylate => 13 CO2 + 6 Diphosphate + 3 Nicotinate D-ribonucleotide  (cytoplasm)
   Genes: LOC100284244 [GRMZM2G380650] or GRMZM2G018724

6. Nicotinate D-ribonucleotide phosphohydrolase
   H2O + Nicotinate D-ribonucleotide <=> Orthophosphate + Nicotinate D-ribonucleoside  (cytoplasm)
   Genes: AC155417.2_FG009 [AC155417_DOT_2_FG009] and LOC100283171 [GRMZM2G100452] and LOC100383712 [GRMZM2G056629]

7. nicotinate:NADP+ 6-oxidoreductase (hydroxylating)
   H2O + NADP+ + Nicotinate => NADPH + H+ + 6-Hydroxynicotinate  (cytoplasm)
   Genes: (LOC100191513 [GRMZM2G088689] and LOC100273293 [GRMZM2G037614] and LOC100273293 [GRMZM2G037614] and LOC100191513 [GRMZM2G088689]) or LOC100191513 [GRMZM2G088689]

8. Nicotinamide ribonucleotide phosphohydrolase
   H2O + Nicotinamide D-ribonucleotide => Orthophosphate + N-Ribosylnicotinamide  (cytoplasm)
   Genes: (LOC100280189 [GRMZM2G055507] or LOC100280189 [GRMZM2G055507]) or (LOC100280499 [GRMZM2G130062] or LOC100280189 [GRMZM2G055507])

9. Deamido-NAD+:L-glutamine amido-ligase (AMP-forming)
   H2O + ATP + L-Glutamine + Deamino-NAD+ => NAD+ + Diphosphate + AMP + L-Glutamate + 2 H+  (cytoplasm)
   Genes: LOC606466 [GRMZM2G152686] or LOC542177 [GRMZM2G003883] or LOC542177 [GRMZM2G003883] or LOC100282820 [GRMZM2G004534] or LOC542177 [GRMZM2G003883] or LOC542177 [GRMZM2G003883] or LOC100283899 [GRMZM2G008714] or LOC606466 [GRMZM2G152686] or LOC542177 [GRMZM2G003883] or LOC100283452 [GRMZM2G150098] or LOC606466 [GRMZM2G152686] or LOC542177 [GRMZM2G003883] or LOC100282820 [GRMZM2G004534] or LOC542177 [GRMZM2G003883] or LOC542177 [GRMZM2G003883] or LOC542177 [GRMZM2G003883] or LOC100283899 [GRMZM2G008714] or LOC606466 [GRMZM2G152686] or LOC542177 [GRMZM2G003883] or LOC100283452 [GRMZM2G150098]

10. L-aspartate:oxygen oxidoreductase
   Oxygen + L-Aspartate => H2O2 + H+ + Iminoaspartate  (cytoplasm)

11. Pyrazinamidase
   NH3 + 3 H+ + Maleic acid => H2O + Maleamate  (cytoplasm)
   Genes: LOC100282231 [GRMZM2G104999]

Genes: GRMZM2G454425, LOC103630720, LOC100272694, LOC606466, LOC542177, LOC100282820, LOC100283899, LOC100283452, LOC100191513, LOC100273293, LOC103639249, LOC103632470, LOC100283445, LOC100280189, LOC100280499, AC155417.2_FG009, LOC100283171, LOC100383712, LOC100284244, GRMZM2G018724, LOC100282231

Subsystem: Nicotinate and nicotinamide metabolism